# monoterpenol O-acetyltransferase
EC 2.3.1.69
Class: Transferases > Acyltransferases > Transferring groups other than aminoacyl groups
Systematic name: acetyl-CoA:monoterpenol O-acetyltransferase
Also called: menthol transacetylase

Reaction:
- acetyl-CoA + a monoterpenol = CoA + a monoterpenol acetate ester

Reactions in KEGG:
- Acetyl-CoA + Monoterpenol <=> CoA + Monoterpenol acetate ester (R03017)
- Acetyl-CoA + (-)-Menthol <=> CoA + (-)-Menthyl acetate (R08530)
- Acetyl-CoA + (+)-Neomenthol <=> CoA + Neomenthyl acetate (R08531)
- Acetyl-CoA + (+)-Borneol <=> CoA + Bornyl acetate (R08532)

Substrates:
- acetyl-CoA; monoterpenol

Products:
- CoA; monoterpenol acetate ester

Comment:
- (-)-Menthol, (+)-neomenthol, borneol, and also cyclohexanol and decan-1-ol can be acetylated.

History:
- EC 2.3.1.69 created 1984

References:
- Croteau R and Hooper CL. Metabolism of Monoterpenes: Acetylation of (-)-Menthol by a Soluble Enzyme Preparation from Peppermint (Mentha piperita) Leaves. Plant Physiol 61:737-742 (1978) PMID:16660375
- Martinkus C and Croteau R. Metabolism of Monoterpenes : EVIDENCE FOR COMPARTMENTATION OF l-MENTHONE METABOLISM IN PEPPERMINT (MENTHA PIPERITA) LEAVES. Plant Physiol 68:99-106 (1981) PMID:16661898
